MNXR154264: Acyl-CoA: diacylglycerol acyltransferase (20:5(5Z,8Z,11Z,14Z,17Z)/20:5(5Z,8Z,11Z,14Z,17Z)/18:2(9Z,12Z))

Reaction: 1,2-Diacyl-sn-glycerol(20:5(5Z,8Z,11Z,14Z,17Z)/20:5(5Z,8Z,11Z,14Z,17Z)) (MNXM1091561) + (9Z,12Z)-octadecadienoyl-CoA (MNXM735506) = Triacylglycerol (20:5(5Z,8Z,11Z,14Z,17Z)/20:5(5Z,8Z,11Z,14Z,17Z)/18:2(9Z,12Z)) (MNXM1094229) + CoA (MNXM727276)
Not balanced or not checked.
Compounds:
- 1,2-Diacyl-sn-glycerol(20:5(5Z,8Z,11Z,14Z,17Z)/20:5(5Z,8Z,11Z,14Z,17Z)) (MNXM1091561; biggM:12dgr205n3)
- (9Z,12Z)-octadecadienoyl-CoA (MNXM735506; chebi:57383), C39H62N7O17P3S, charge -4, SMILES CCCCC/C=C\C/C=C\CCCCCCCC(=O)SCCNC(=O)CCNC(=O)[C@H](O)C(C)(C)COP(=O)([O-])OP(=O)([O-])OC[C@H]1O[C@@H](N2C=NC3=C2N=CN=C3N)[C@H](O)[C@@H]1OP(=O)([O-])[O-]
- Triacylglycerol (20:5(5Z,8Z,11Z,14Z,17Z)/20:5(5Z,8Z,11Z,14Z,17Z)/18:2(9Z,12Z)) (MNXM1094229; biggM:tag205n3205n3182n6)
- CoA (MNXM727276; chebi:57287), C21H32N7O16P3S, charge -4, SMILES CC(C)(COP(=O)([O-])OP(=O)([O-])OC[C@H]1O[C@@H](N2C=NC3=C2N=CN=C3N)[C@H](O)[C@@H]1OP(=O)([O-])[O-])[C@@H](O)C(=O)NCCC(=O)NCCS

The same reaction in each source database:
- BiGG ACOADAGAT_EPA_EPA_LNA_c (Acyl-CoA: diacylglycerol acyltransferase (20:5(5Z,8Z,11Z,14Z,17Z)/20:5(5Z,8Z,11Z,14Z,17Z)/18:2(9Z,12Z))): Coenzyme A + Triacylglycerol (20:5(5Z,8Z,11Z,14Z,17Z)/20:5(5Z,8Z,11Z,14Z,17Z)/18:2(9Z,12Z)) = Linoleic coenzyme A + 1,2-Diacyl-sn-glycerol(20:5(5Z,8Z,11Z,14Z,17Z)/20:5(5Z,8Z,11Z,14Z,17Z))
